Kinase: PDK2 (pyruvate dehydrogenase kinase 2)
Species: Homo sapiens
Database: PhosphoSitePlus kinase-substrate dataset
Notation: residue and position, then seven residues on each side, with modifiable residues in lower case

Substrates (2):
- PDHA1 (pyruvate dehydrogenase E1 subunit alpha 1): S300 sMsDPGVsyRtREEI in E1_dh (in vitro); S293 TYRyHGHsMsDPGVs in E1_dh (in vitro); S232 NRyGMGtsVERAAAs in E1_dh (in vitro)
- PDHA2 (pyruvate dehydrogenase E1 subunit alpha 2): S298 sMsDPGVsyRtREEI in E1_dh (in vitro); S291 TYRyHGHsMsDPGVs in E1_dh (in vitro)
